MNXR118921: reaction in the MetaNetX namespace

Reaction: UDP-2,3-dideoxy-2-acetamido-3-acetamidino-alpha-D-mannuronic acid (MNXM1100720) + H2O (WATER) = 2 H(+) (MNXM1) + UDP-2,3-diacetamido-2,3-dideoxy-alpha-D-mannuronate (MNXM5322) + NH4(+) (MNXM729302)
Mass and charge balanced.
Compounds:
- UDP-2,3-dideoxy-2-acetamido-3-acetamidino-alpha-D-mannuronic acid (MNXM1100720; keggC:C22246), C19H29N5O17P2, charge 0, SMILES CC(=N)N[C@H]1[C@H](O)[C@@H](C(=O)O)O[C@H](OP(=O)(O)OP(=O)(O)OC[C@H]2O[C@@H](N3C=CC(=O)NC3=O)[C@H](O)[C@@H]2O)[C@H]1NC(C)=O
- H2O (WATER; mnx:WATER), H2O, charge 0, SMILES [H]O[H]
- H(+) (MNXM1; mnx:PROTON), H, charge 1, SMILES [H+]
- UDP-2,3-diacetamido-2,3-dideoxy-alpha-D-mannuronate (MNXM5322; chebi:58746), C19H25N4O18P2, charge -3, SMILES CC(=O)N[C@@H]1[C@@H](OP(=O)([O-])OP(=O)([O-])OC[C@H]2O[C@@H](N3C=CC(=O)NC3=O)[C@H](O)[C@@H]2O)O[C@H](C(=O)[O-])[C@@H](O)[C@@H]1NC(C)=O
- NH4(+) (MNXM729302; chebi:28938), H4N, charge 1, SMILES [H][N+]([H])([H])[H]
EC numbers: 3.5.3; 3.5.3.-

The same reaction in each source database:
- MetaCyc RXN-14783: UDP-2,3-diacetamido-2,3-dideoxy-alpha-D-mannuronate + ammonium => UDP-2,3-diacetamidino-2,3-dideoxy-alpha-D-mannuronate + H2O
- ModelSEED rxn42313: NH3 + UDP-2,3-diacetamido-2,3-dideoxy-alpha-D-mannuronate = H2O + UDP-2-acetamido-3-acetamidino-2,3-dideoxy-alpha-D-mannuronate
